Reaction: phosphatidylethanolamine (MNXM115) + Dimannosyl-glucosaminyl-acylphosphatidylinositol (H3) (MNXM6251) = (mannosyl),(phosphoethanolaminyl)-mannosyl-glucosylaminyl-acylphosphatidylinositol (B) (MNXM6017) + Diacylglycerol (homo sapiens) (MNXM738565)
Not balanced or not checked.
Compounds:
- phosphatidylethanolamine (MNXM115; chebi:16038), C7H12NO8P*2, charge 0, SMILES [*]C(=O)OCC(COP(=O)(O)OCCN)OC([*])=O
- Dimannosyl-glucosaminyl-acylphosphatidylinositol (H3) (MNXM6251; biggM:m2gacpail_hs)
- (mannosyl),(phosphoethanolaminyl)-mannosyl-glucosylaminyl-acylphosphatidylinositol (B) (MNXM6017; biggM:memgacpail_hs)
- Diacylglycerol (homo sapiens) (MNXM738565; biggM:dag_hs), C47H68O5, charge 0, SMILES CCC=CC/C=C\C/C=C\C/C=C\C/C=C\CC=CCCC(=O)OC[C@H](CO)OC(=O)CC/C=C\C/C=C\C/C=C\C/C=C\C/C=C\C/C=C\CC

The same reaction in each source database:
- BiGG: Diacylglycerol (homo sapiens) + (mannosyl),(phosphoethanolaminyl)-mannosyl-glucosylaminyl-acylphosphatidylinositol (B) = Dimannosyl-glucosaminyl-acylphosphatidylinositol (H3) + Phosphatidylethanolamine (homo sapiens)

Names: H3 phosphoethanolaminyl transferase, endoplasmic reticulum

Source identifiers: BiGG H3ETer
MetaNetX MNXR100496
